Methimazole
Danio rerio, Comparative Toxicogenomics Database, MeSH D008713

Methimazole results in increased expression of mRNA:
- slc5a5, tg (PMID 21800831)
- tpo, tshba (PMID 25962731)

Methimazole results in decreased expression of mRNA:
- mbpa (PMID 27462272)

Interactions in context:
- Thyroxine inhibits the reaction [Methimazole results in increased expression of TG mRNA] (PMID 25962731)

Effects on cell and tissue processes:
- [Methimazole results in increased negative regulation of thyroid hormone generation] which results in increased expression of TG mRNA, in Thyroid Gland (PMID 30157258)
